# proopiomelanocortin
KEGG ortholog K05228
Symbol: POMC

Pathways:
cAMP signaling pathway (map04024)
Neuroactive ligand-receptor interaction (map04080)
Hormone signaling (map04081)
Neuroactive ligand signaling (map04082)
map04900 (map04900)
Estrogen signaling pathway (map04915)
Melanogenesis (map04916)
Adipocytokine signaling pathway (map04920)
Aldosterone synthesis and secretion (map04925)
Cortisol synthesis and secretion (map04927)
Cushing syndrome (map04934)

Diseases:
Genetic obesity (H02106)

Functional classification:
KEGG Orthology (KO) > Brite Hierarchies > Protein families: signaling and cellular processes > Cytokines and neuropeptides
Cytokines and neuropeptides > Neuropeptides > GPCR binding

Genes in model organisms:
Homo sapiens (human): POMC
Mus musculus (house mouse): Pomc
Rattus norvegicus (rat): Pomc
Danio rerio (zebrafish): pomcb, pomca

References:
Uhler M et al. The mouse genome contains two nonallelic pro-opiomelanocortin genes. J Biol Chem 258:9444-53 (1983) PMID:6308009
